A compound

[Properties]
Formula: C6H12N2O4S2
Exact mass: 240.0238
Mol weight: 240.31

[Reactions]
2 L-Cysteine + NAD+ <=> this compound + H+ + NADH (R00892, EC 1.8.1.6)
this compound + 2 Glutathione <=> Glutathione disulfide + 2 L-Cysteine (R01113, EC 1.8.4.4)
this compound + H2O <=> Pyruvate + Ammonia + Thiocysteine (R02408, EC 4.4.1.1, 4.4.1.13)
this compound + Sulfate <=> S-Sulfo-L-cysteine + L-Cysteine (R02409, EC 1.8.4.3)

[Pathways]
Cysteine and methionine metabolism (map00270)
Metabolic pathways (map01100)
ABC transporters (map02010)
Ferroptosis (map04216)
Protein digestion and absorption (map04974)

[Networks]
Lysosome (nt06551)

The compound described above: L-Cystine
KEGG compound C00491
Also called: L-Dicysteine; L-alpha-Diamino-beta-dithiolactic acid

[Comment]
Same as: D03636

[Cross-references]
CAS: 56-89-3
PubChem: 3774
ChEBI: 16283
KNApSAcK: C00001352
PDB-CCD: IYY[PDBj]
J-GLOBAL: J9.172C
